Pathway figure: HER2 signaling pathway
Paper: New Frontiers in the Treatment of Patients with HER2+ Cancer and Brain Metastases: Is Radiotherapy Always Useful?. Giuseppa Scandurra, et al. Cancers (Basel). 2024 Jul;16(13). PMC11240652, F1
Automatic matches of the figure's words to Homo sapiens gene names (unchecked): EGFR, ERBB2, ERBB3, ERBB4, KRAS, HRAS, NRAS, PIK3CA, PIK3CB, PIK3CD, PIK3CG, PIK3R3, PIK3R4, PIK3R5, PIK3R6, PIK3R1, PIK3R2, ZHX2, ARAF, BRAF, RAF1, MAP2K7, MAP2K1, MAP2K2, AKT1, AKT2, AKT3, EPHB2, MAPK1, MAPK3

Caption: HER2 signaling pathway. Human epidermal growth factor receptors (EGFRs), including HER1 (EGFR), HER2, HER3 and HER4, are receptors that are characterized by extracellular ligand-binding domains, transmembrane domains and intracellular tyrosine kinase domains. Upon binding of specific ligands, the receptors undergo activation via phosphorylation. Notably, HER2 does not require ligand binding for activation. Dimerization triggers subsequent phosphorylation events, initiating downstream signaling cascades, such as the PI3K/AKT and RAF/MEK/MAPK pathways. Activation of these pathways is linked with cell survival, proliferation and progression through the cell cycle. This network of molecular interactions regulates critical cellular processes, contributing to cancer development [6]. Image created with BioRender.com
